Type: protein
Organism: Homo sapiens

Curated causal relations that act on it:
ERK1/2 (protein family: MAPK3, MAPK1) down-regulates the activity of [this protein] by phosphorylation.
  Evidence (PMID 25728771; Homo sapiens, HEK-293 cell; inferred from 70% family members): When phosphorylated by ERK, [this protein] dissociates from CtBP, allowing CtBP to interact with ZEB1. In this manner, the CtBP co-repressor complex is recruited to, and silences, the E-cadherin promoter by inducing chromatin modifications.  While substitution of S4 or S18 with Ala did not affect the phosphorylation of [this protein] by ERK, substitution of either S21 or T30 significantly reduced [this protein] phosphorylation

Gbeta (protein family: GNB5, GNB3, GNB1, GNB2, GNB4) down-regulates the activity of [this protein] by phosphorylation.
  Evidence (PMID 25728771; Homo sapiens, HEK-293 cell; inferred from 70% family members): When phosphorylated by ERK, [this protein] dissociates from CtBP, allowing CtBP to interact with ZEB1. In this manner, the CtBP co-repressor complex is recruited to, and silences, the E-cadherin promoter by inducing chromatin modifications.  While substitution of S4 or S18 with Ala did not affect the phosphorylation of [this protein] by ERK, substitution of either S21 or T30 significantly reduced [this protein] phosphorylation

MAPK1 (Mitogen-activated protein kinase 1) down-regulates the activity of [this protein] by phosphorylation at Thr30 (PSSSEIFtPAHEENV), Ser21 (KRTSSPRsPPSSSEI).
  Evidence (PMID 25728771; Homo sapiens): When phosphorylated by ERK, [this protein] dissociates from CtBP, allowing CtBP to interact with ZEB1. In this manner, the CtBP co-repressor complex is recruited to, and silences, the E-cadherin promoter by inducing chromatin modifications.  While substitution of S4 or S18 with Ala did not affect the phosphorylation of [this protein] by ERK, substitution of either S21 or T30 significantly reduced [this protein] phosphorylation

MAPK3 (Mitogen-activated protein kinase 3) down-regulates the activity of [this protein] by phosphorylation at Thr30 (PSSSEIFtPAHEENV), Ser21 (KRTSSPRsPPSSSEI).
  Evidence (PMID 25728771; Homo sapiens): When phosphorylated by ERK, [this protein] dissociates from CtBP, allowing CtBP to interact with ZEB1. In this manner, the CtBP co-repressor complex is recruited to, and silences, the E-cadherin promoter by inducing chromatin modifications.  While substitution of S4 or S18 with Ala did not affect the phosphorylation of [this protein] by ERK, substitution of either S21 or T30 significantly reduced [this protein] phosphorylation

Regulated entity: MCRIP1
Identifier: C9JLW8
Protein name: Mapk-regulated corepressor-interacting protein 1